Organism: Homo sapiens

Regulation collected from pathway and interaction resources:
hsa-miR-155-5p targets the mRNA of [this gene product] [miRTarBase, miRecords; PMID 17881434]

Intercellular roles and location: intracellular, transmembrane

Target: TM6SF1
Identifier: Q9BZW5
Protein name: Transmembrane 6 superfamily member 1